Polycomb repressive complex 4 (PRC4)

Organism: Homo sapiens

Subunits:
Polycomb protein EED (EED, UniProt O75530). Polycomb group (PcG) protein. Component of the PRC2/EED-EZH2 complex, which methylates 'Lys-9' and 'Lys-27' of histone H3, leading to transcriptional repression of the affected target gene. Also recognizes 'Lys-26' trimethylated histone H1 with the effect of inhibiting PRC2 complex methyltransferase activity on nucleosomal histone H3 'Lys-27', whereas H3 'Lys-27' recognition has the opposite effect, enabling the propagation of this repressive mark. The PRC2/EED-EZH2 complex may also serve as a recruiting platform for DNA methyltransferases, thereby linking two epigenetic repression systems. Genes repressed by the PRC2/EED-EZH2 complex include HOXC8, HOXA9, MYT1 and CDKN2A.
Histone-lysine N-methyltransferase EZH2 (EZH2, UniProt Q15910), EC 2.1.1.43. Polycomb group (PcG) protein. Catalytic subunit of the PRC2/EED-EZH2 complex, which methylates 'Lys-9' (H3K9me) and 'Lys-27' (H3K27me) of histone H3, leading to transcriptional repression of the affected target gene. Able to mono-, di- and trimethylate 'Lys-27' of histone H3 to form H3K27me1, H3K27me2 and H3K27me3, respectively. Compared to EZH2-containing complexes, it is more abundant in embryonic stem cells and plays a major role in forming H3K27me3, which is required for embryonic stem cell identity and proper differentiation. The PRC2/EED-EZH2 complex may also serve as a recruiting platform for DNA methyltransferases, thereby linking two epigenetic repression systems. Genes repressed by the PRC2/EED-EZH2 complex include HOXC8, HOXA9, MYT1, CDKN2A and retinoic acid target genes. EZH2 can also methylate non-histone proteins such as the transcription factor GATA4.
NAD-dependent protein deacetylase sirtuin-1 (SIRT1, UniProt Q96EB6), EC 3.5.1.-. NAD-dependent protein deacetylase that links transcriptional regulation directly to intracellular energetics and participates in the coordination of several separated cellular functions such as cell cycle, response to DNA damage, metobolism, apoptosis and autophagy. Can modulate chromatin function through deacetylation of histones and can promote alterations in the methylation of histones and DNA, leading to transcriptional repression. Deacetylates a broad range of transcription factors and coregulators, thereby regulating target gene expression positively and negatively. Serves as a sensor of the cytosolic ratio of NAD(+)/NADH which is altered by glucose deprivation and metabolic changes associated with caloric restriction. Is essential in skeletal muscle cell differentiation and in response to low nutrients mediates the inhibitory effect on skeletal myoblast differentiation which also involves 5'-AMP-activated protein kinase (AMPK) and nicotinamide phosphoribosyltransferase (NAMPT). Component of the eNoSC (energy-dependent nucleolar silencing) complex, a complex that mediates silencing of rDNA in response to intracellular energy status and acts by recruiting histone-modifying enzymes. The eNoSC complex is able to sense the energy status of cell: upon glucose starvation, elevation of NAD(+)/NADP(+) ratio activates SIRT1, leading to histone H3 deacetylation followed by dimethylation of H3 at 'Lys-9' (H3K9me2) by SUV39H1 and the formation of silent chromatin in the rDNA locus. Deacetylates 'Lys-266' of SUV39H1, leading to its activation. Inhibits skeletal muscle differentiation by deacetylating PCAF and MYOD1. Deacetylates H2A and 'Lys-26' of HIST1H1E. Deacetylates 'Lys-16' of histone H4 (in vitro). Involved in NR0B2/SHP corepression function through chromatin remodeling: Recruited to LRH1 target gene promoters by NR0B2/SHP thereby stimulating histone H3 and H4 deacetylation leading to transcriptional repression. Proposed to contribute to genomic integrity via positive regulation of telomere length; however, reports on localization to pericentromeric heterochromatin are conflicting. Proposed to play a role in constitutive heterochromatin (CH) formation and/or maintenance through regulation of the available pool of nuclear SUV39H1. Upon oxidative/metabolic stress decreases SUV39H1 degradation by inhibiting SUV39H1 polyubiquitination by MDM2. This increase in SUV39H1 levels enhances SUV39H1 turnover in CH, which in turn seems to accelerate renewal of the heterochromatin which correlates with greater genomic integrity during stress response. Deacetylates 'Lys-382' of p53/TP53 and impairs its ability to induce transcription-dependent proapoptotic program and modulate cell senescence. Deacetylates TAF1B and thereby represses rDNA transcription by the RNA polymerase I. Deacetylates MYC, promotes the association of MYC with MAX and decreases MYC stability leading to compromised transformational capability. Deacetylates FOXO3 in response to oxidative stress thereby increasing its ability to induce cell cycle arrest and resistance to oxidative stress but inhibiting FOXO3-mediated induction of apoptosis transcriptional activity; also leading to FOXO3 ubiquitination and protesomal degradation. Appears to have a similar effect on MLLT7/FOXO4 in regulation of transcriptional activity and apoptosis. Deacetylates DNMT1; thereby impairs DNMT1 methyltransferase-independent transcription repressor activity, modulates DNMT1 cell cycle regulatory function and DNMT1-mediated gene silencing. Deacetylates RELA/NF-kappa-B p65 thereby inhibiting its transactivating potential and augments apoptosis in response to TNF-alpha. Deacetylates HIF1A, KAT5/TIP60, RB1 and HIC1. Deacetylates FOXO1 resulting in its nuclear retention and enhancement of its transcriptional activity leading to increased gluconeogenesis in liver. Inhibits E2F1 transcriptional activity and apoptotic function, possibly by deacetylation. Involved in HES1- and HEY2-mediated transcriptional repression. In cooperation with MYCN seems to be involved in transcriptional repression of DUSP6/MAPK3 leading to MYCN stabilization by phosphorylation at 'Ser-62'. Deacetylates MEF2D. Required for antagonist-mediated transcription suppression of AR-dependent genes which may be linked to local deacetylation of histone H3. Represses HNF1A-mediated transcription. Required for the repression of ESRRG by CREBZF. Modulates AP-1 transcription factor activity. Deacetylates NR1H3 AND NR1H2 and deacetylation of NR1H3 at 'Lys-434' positively regulates transcription of NR1H3:RXR target genes, promotes NR1H3 proteosomal degradation and results in cholesterol efflux; a promoter clearing mechanism after reach round of transcription is proposed. Involved in lipid metabolism. Implicated in regulation of adipogenesis and fat mobilization in white adipocytes by repression of PPARG which probably involves association with NCOR1 and SMRT/NCOR2. Deacetylates ACSS2 leading to its activation, and HMGCS1. Involved in liver and muscle metabolism. Through deacteylation and activation of PPARGC1A is required to activate fatty acid oxidation in skeletel muscle under low-glucose conditions and is involved in glucose homeostasis. Involved in regulation of PPARA and fatty acid beta-oxidation in liver. Involved in positive regulation of insulin secretion in pancreatic beta cells in response to glucose; the function seems to imply transcriptional repression of UCP2. Proposed to deacetylate IRS2 thereby facilitating its insuline-induced tyrosine phosphorylation. Deacetylates SREBF1 isoform SREBP-1C thereby decreasing its stability and transactivation in lipogenic gene expression. Involved in DNA damage response by repressing genes which are involved in DNA repair, such as XPC and TP73, deacetylating XRCC6/Ku70, and faciliting recruitment of additional factors to sites of damaged DNA, such as SIRT1-deacetylated NBN can recruit ATM to initiate DNA repair and SIRT1-deacetylated XPA interacts with RPA2. Also involved in DNA repair of DNA double-strand breaks by homologous recombination and specifically single-strand annealing independently of XRCC6/Ku70 and NBN. Transcriptional suppression of XPC probably involves an E2F4:RBL2 suppressor complex and protein kinase B (AKT) signaling. Transcriptional suppression of TP73 probably involves E2F4 and PCAF. Deacetylates WRN thereby regulating its helicase and exonuclease activities and regulates WRN nuclear translocation in response to DNA damage. Deacetylates APEX1 at 'Lys-6' and 'Lys-7' and stimulates cellular AP endonuclease activity by promoting the association of APEX1 to XRCC1. Increases p53/TP53-mediated transcription-independent apoptosis by blocking nuclear translocation of cytoplasmic p53/TP53 and probably redirecting it to mitochondria. Deacetylates XRCC6/Ku70 at 'Lys-539' and 'Lys-542' causing it to sequester BAX away from mitochondria thereby inhibiting stress-induced apoptosis. Is involved in autophagy, presumably by deacetylating ATG5, ATG7 and MAP1LC3B/ATG8. Deacetylates AKT1 which leads to enhanced binding of AKT1 and PDK1 to PIP3 and promotes their activation. Proposed to play role in regulation of STK11/LBK1-dependent AMPK signaling pathways implicated in cellular senescence which seems to involve the regulation of the acetylation status of STK11/LBK1. Can deacetylate STK11/LBK1 and thereby increase its activity, cytoplasmic localization and association with STRAD; however, the relevance of such activity in normal cells is unclear. In endothelial cells is shown to inhibit STK11/LBK1 activity and to promote its degradation. Deacetylates SMAD7 at 'Lys-64' and 'Lys-70' thereby promoting its degradation. Deacetylates CIITA and augments its MHC class II transacivation and contributes to its stability. Deacteylates MECOM/EVI1. Isoform 2 is shown to deacetylate 'Lys-382' of p53/TP53, however with lower activity than isoform 1. In combination, the two isoforms exert an additive effect. Isoform 2 regulates p53/TP53 expression and cellular stress response and is in turn repressed by p53/TP53 presenting a SIRT1 isoform-dependent auto-regulatory loop. In case of HIV-1 infection, interacts with and deacetylates the viral Tat protein. The viral Tat protein inhibits SIRT1 deacetylation activity toward RELA/NF-kappa-B p65, thereby potentiates its transcriptional activity and SIRT1 is proposed to contribute to T-cell hyperactivation during infection. SirtT1 75 kDa fragment: catalytically inactive 75SirT1 may be involved in regulation of apoptosis. May be involved in protecting chondrocytes from apoptotic death by associating with cytochrome C and interfering with apoptosome assembly.